Ortholog: tripartite motif-containing protein 56
KEGG ortholog K12026
Symbol: TRIM56
EC: 2.3.2.27

Functional classification:
  KEGG Orthology (KO) > Brite Hierarchies > Protein families: genetic information processing > Ubiquitin system
  Enzymes > 2. Transferases > 2.3  Acyltransferases > 2.3.2  Aminoacyltransferases > 2.3.2.27  RING-type E3 ubiquitin transferase
  Ubiquitin system > Ubiquitin ligases (E3) > Single Ring-finger type E3 > TRIM/RBCC proteins

Genes in model organisms:
  Homo sapiens (human): TRIM56
  Mus musculus (house mouse): Trim56
  Rattus norvegicus (rat): Trim56

References:
  Tsuchida T et al. The ubiquitin ligase TRIM56 regulates innate immune responses to intracellular double-stranded DNA. Immunity 33:765-76 (2010) doi:10.1016/j.immuni.2010.10.013
